Pathway figure: Mechanistic Analysis of Sleep Deprivation-Induced Colorectal Cancer Progression in ApcMin/+ Mice
Paper: Sleep Deprivation Promotes Colorectal Cancer in ApcMin/+ Mice Associated with Modulation of Gut Microbiota and Related Metabolites. Jia Chen, et al. Int J Biol Sci. 2026;22(11). PMC13282747, F1

Caption: Mechanistic Analysis of Sleep Deprivation-Induced Colorectal Cancer Progression in ApcMin/+ Mice. Sleep deprivation reduces the abundance of Lactobacillus and increases intestinal taurocholic acid levels. Taurocholic acid promotes the development of colorectal cancer by upregulating RasGRF1 expression and activating the p-ERK signaling pathway. Figure created in BioRender. https://BioRender.com
